SLC12A2 (solute carrier family 12 (sodium/potassium/chloride transporters), member 2)
Signalling relations curated in SPIKE. Organism: Homo sapiens.

- Upstream: ATM regulates (effect not stated) SLC12A2 by phosphorylation [Matsuoka 2007, PMID 17525332]
- Interacts with: OXSR1 [PMID 17721439]